Ortholog: pleckstrin homology domain-containing family B
KEGG ortholog K23857
Symbol: PLEKHB

## Functional classification
  KEGG Orthology (KO) > Brite Hierarchies > Protein families: signaling and cellular processes > Domain-containing proteins not elsewhere classified
  Domain-containing proteins not elsewhere classified > Pleckstrin homology (PH) domain-containing proteins > Other PH domain-containing proteins

## Genes in model organisms
  Homo sapiens (human): PLEKHB2, PLEKHB1
  Mus musculus (house mouse): Plekhb2, Plekhb1
  Rattus norvegicus (rat): Plekhb2, Plekhb1
  Danio rerio (zebrafish): plekhb2, plekhb1

## References
  Xu S et al. PHR1 encodes an abundant, pleckstrin homology domain-containing integral membrane protein in the photoreceptor outer segments. J Biol Chem 274:35676-85 (1999) doi:10.1074/jbc.274.50.35676
  Uchida Y et al. Intracellular phosphatidylserine is essential for retrograde membrane traffic through endosomes. Proc Natl Acad Sci U S A 108:15846-51 (2011) doi:10.1073/pnas.1109101108
